# Metabolic pathways (links and references) (part 2 of 2)
KEGG reference pathway map01100

Modules
- Validamycin A biosynthesis, sedoheptulopyranose-7P => validamycin A (M00815)
- Bacilysin biosynthesis, prephenate => bacilysin (M00787)
- Terpentecin biosynthesis, GGAP => terpentecin (M00788)
- Glycogen biosynthesis, glucose-1P => glycogen/starch (M00854)
- Staphyloferrin B biosynthesis, L-serine => staphyloferrin B (M00875)
- Staphyloferrin A biosynthesis, L-ornithine => staphyloferrin A (M00876)
- Arginine succinyltransferase pathway, arginine => glutamate (M00879)
- Lipoic acid biosynthesis, plants and bacteria, octanoyl-ACP => dihydrolipoyl-E2/H (M00881)
- Lipoic acid biosynthesis, eukaryotes, octanoyl-ACP => dihydrolipoyl-H (M00882)
- Lipoic acid biosynthesis, animals and bacteria, octanoyl-ACP => dihydrolipoyl-H => dihydrolipoyl-E2 (M00883)
- Lipoic acid biosynthesis, octanoyl-CoA => dihydrolipoyl-E2 (M00884)
- Molybdenum cofactor biosynthesis, GTP => molybdenum cofactor (M00880)
- UDP-GlcNAc biosynthesis, eukaryotes, Fru-6P => UDP-GlcNAc (M00892)
- Cannabidiol biosynthesis, malonyl-CoA => cannabidiol/dronabinol (M00894)
- Phenylalanine biosynthesis, chorismate => arogenate => phenylalanine (M00910)
- O-glycan biosynthesis, mannose type (core M3) (M00872)
- dTDP-beta-L-noviose biosynthesis (M00795)
- Violacein biosynthesis, tryptophan => violacein (M00808)
- beta-Oxidation, peroxisome, tri/dihydroxycholestanoyl-CoA => choloyl/chenodeoxycholoyl-CoA (M00862)
- Phenylacetate degradation, phenylaxetate => acetyl-CoA/succinyl-CoA (M00878)
- Ditryptophenaline biosynthesis, tryptophan + phenylalanine => ditryptophenaline (M00891)
- Menaquinone biosynthesis, modified futalosine pathway (M00931)
- Pyrimidine deoxyribonucleotide biosynthesis, UDP => dTTP (M00938)
- Pyrimidine degradation, uracil => 3-hydroxypropanoate (M00939)
- Betaine degradation, bacteria, betaine => pyruvate (M00975)
- CMP-Neu5Ac biosynthesis, bacteria, UDP-GlcNAc => CMP-Neu5Ac (M00922)
- UDP-L-FucNAc biosynthesis, UDP-GlcNAc => UDP-L-FucNAc (M00923)
- Gibberellin A12 biosynthesis, plants, GAPP => GA12 (M00927)
- Flavanone biosynthesis, p-coumaroyl-CoA => liquiritigenin (M00940)
- D-Arginine racemization, D-arginine => L-arginine (M00947)
- Hydroxyproline degradation, trans-4-hydroxy-L-proline => 2-oxoglutarate (M00948)
- Fumagillin biosynthesis, farnesyl-PP => fumagillin (M00969)
- Staphylopine biosynthesis, L-histidine => staphylopine (M00949)
- Proline degradation, proline => glutamate (M00970)
- QS-7 biosynthesis, 2,3-epoxysqualene => QS-7 (M00971)
- Proline metabolism (M00972)
- Sanguinarine biosynthesis, (S)-reticuline => sanguinarine (M00945)
- Betacyanin biosynthesis, L-tyrosine => amaranthin (M00961)
- Phytosterol biosynthesis, squalene 2,3-epoxide => campesterol/sitosterol (M00917)
- Aflatoxin biosynthesis, malonyl-CoA => aflatoxin B1 (M00937)
- Lysine degradation, bacteria, L-lysine => succinate (M00956)
- Lysine degradation, bacteria, L-lysine => glutarate => succinate/acetyl-CoA (M00957)
- Guanine ribonucleotide degradation, GMP => Urate (M00959)
- Heme biosynthesis, bacteria, glutamyl-tRNA => coproporphyrin III => heme (M00926)
- Fumiquinazoline biosynthesis, tryptophan + alanine + anthranilate => fumiquinazoline (M00901)
- Podophyllotoxin biosynthesis, coniferyl alcohol => podophyllotoxin (M00902)
- Fosfomycin biosynthesis, phosphoenolpyruvate => fosfomycin (M00903)
- Dapdiamides biosynthesis, L-2,3-diaminopropanoate => dapdiamide A/B/C (M00904)
- Ethynylserine biosynthesis, lysine => ethynylserine (M00906)
- Phylloquinone biosynthesis, chorismate (+ phytyl-PP) => phylloquinol (M00932)
- Plastoquinone biosynthesis, homogentisate + solanesyl-PP => plastoquinol (M00933)
- Flavone degradation, luteolin/apigenin => DHCA/phloretate (M00967)
- Benzoxazinoid biosynthesis, indoleglycerol phosphate => DIMBOA-glucoside (M00952)
- Mugineic acid biosynthesis, methionine => 3-epihydroxymugineic acid (M00953)
- CMP-Neu5Ac/Neu5Gc biosynthesis, animals, UDP-GlcNAc => CMP-Neu5Ac => CMP-Neu5Gc (M00955)
- Lysine degradation, bacteria, L-lysine => D-lysine => succinate (M00960)
- Anammox, nitrite + ammonia => nitrogen (M00973)
- Reticuline biosynthesis, dopamine + 4HPAA => (S)-reticuline (M00943)
- Grixazone biosynthesis, aspartate 4-semialdehyde => grixazone B (M00905)
- Riboflavin biosynthesis, fungi, GTP => riboflavin/FMN/FAD (M00911)
- Pantothenate biosynthesis, 2-oxoisovalerate/spermine => pantothenate (M00913)
- Coenzyme A biosynthesis, archaea, 2-oxoisovalerate => 4-phosphopantoate => CoA (M00914)
- Crocin biosynthesis, crocetin => crocin (M00900)
- Betaine metabolism, animals, betaine => glycine (M00974)
- Cobalamin biosynthesis, aerobic, uroporphyrinogen III => precorrin 2 => cobyrinate a,c-diamide (M00925)
- CMP-KDN biosynthesis, Man-6P => CMP-KDN (M00954)
- Caffeine degradation, caffeine => xanthine (M00915)
- Mycinamicin biosynthesis, malonyl-CoA + methylmalonyl-CoA => protomycinolide IV => mycinamicin II (M00934)
- Equol biosynthesis, daidzein => equol (M00966)
- Pentose bisphosphate pathway (nucleoside degradation), archaea, nucleoside/NMP => 3-PGA/glycerone phosphate (M00968)
- UDP-GlcNAc biosynthesis, prokaryotes, Fru-6P => UDP-GlcNAc (M00909)
- Cremeomycin biosynthesis, aspartate/3,4-AHBA => cremeomycin (M00951)
- Adenine ribonucleotide degradation, AMP => Urate (M00958)
- NAD biosynthesis, tryptophan => quinolinate => NAD (M00912)
- Pyridoxal phosphate biosynthesis, R5P + glyceraldehyde-3P + glutamine => pyridoxal-P (M00916)
- Biotin biosynthesis, BioU pathway, pimeloyl-ACP/CoA => biotin (M00950)
- Chanoclavine aldehyde biosynthesis, tryptophan => chanoclavine-I aldehyde (M00963)
- Methanofuran biosynthesis (M00935)
- Aerobactin biosynthesis, lysine => aerobactin (M00918)
- Ectoine degradation, ectoine => aspartate (M00919)
- Thiamine biosynthesis, archaea, AIR (+ NAD+) => TMP/TPP (M00896)
- Thiamine biosynthesis, plants, AIR (+ NAD+) => TMP/thiamine/TPP (M00897)
- Thiamine biosynthesis, pyridoxal-5P => TMP/thiamine/TPP (M00898)
- Thiamine salvage pathway, HMP/HET => TMP (M00899)
- Melatonin biosynthesis, plants, tryptophan => serotonin => melatonin (M00936)
- Menaquinone biosynthesis, futalosine pathway (M00930)
- Psilocybin biosynthesis, tryptophan => psilocybin (M00962)
- Fumigaclavine biosynthesis, chanoclavine-I aldehyde => fumigaclavine C (M00964)
- Cyclooctatin biosynthesis, dimethylallyl-PP + isopentenyl-PP => cyclooctatin (M00921)
- Isoflavone biosynthesis, liquiritigenin/naringenin => daidzein/genistein (M00941)
- Pterocarpan biosynthesis, daidzein => medicarpin (M00942)
- Gibberellin A4/A1 biosynthesis, plants, GA12/GA53 => GA4/GA1 (M00928)
- Gibberellin A1 biosynthesis, GGPP => GA1 (M00929)
- Cobalamin biosynthesis, anaerobic, uroporphyrinogen III => sirohydrochlorin => cobyrinate a,c-diamide (M00924)
- Morphine biosynthesis, (S)-reticuline => morphine (M00944)
- Noscapine biosynthesis, (S)-reticuline => noscapine (M00946)
- Thiamine biosynthesis, prokaryotes, AIR (+ DXP/glycine) => TMP/TPP (M00895)
- Sulfur oxidation, tetrathionate intermediate (S4I) pathway, thiosulfate => sulfur + sulfate + thiosulfate (M00984)
- Ubiquinone biosynthesis, O2-independent, prokaryotes, chorismate (+ polyprenyl-PP) => ubiquinol (M00989)
- dTDP-D-Fuc3NAc biosynthesis, Glc-1P => dTDP-D-Fuc3NAc (M01023)
- Vinblastine biosynthesis, geissoschizine => vinblastine (M00965)
- UDP-MurNAc biosynthesis, Fru-6P => UDP-MurNAc (M00995)
- UDP-L-Ara biosynthesis, L-Ala => UDP-L-Ala (M00998)
- GDP-L-Fuc biosynthesis, GDP-Man => GDP-L-Fuc (M01016)
- Bacterioruberin biosynthesis, archaea, lycopene => bacterioruberin (M01041)
- C19-Steroid hormone biosynthesis (androgen backdoor pathway), pregnenolone => androsterone => dihydrotestosterone (M00977)
- Ergothioneine biosynthesis, fungi, histidine => ergothioneine (M01061)
- Deferoxamine biosynthesis, lysine => deferoxamine E/B (M01053)
- Schizokinen biosynthesis, glutamate => schizokinen (M01054)
- Putrebactin biosynthesis, putrescine => putrebactin (M01055)
- PQS (Pseudomonas quinolone signal) biosynthesis, anthranilate (+ octanoyl-CoA) => HHQ => PQS (M01065)
- PQS (Pseudomonas quinolone signal) degradation, HHQ => PQS => anthranilate (M01066)
- Nitrogen cycle (M01069)
- UDP-D-FucNAc4N biosynthesis, UDP-GlcNAc => UDP-D-FucNAc4N (M01037)
- Vibrioferrin biosynthesis, serine + citrate => vibrioferrin (M01059)
- Geissoschizine biosynthesis, tryptophan => geissoschizine (M00981)
- GDP-DDmanHep biosynthesis, sedoheptulose-7P => GDP-DDmanHep (M01028)
- CDP-Tyv biosynthesis, Glc-1P => CDP-Par => CDP-Tyv (M01029)
- CDP-Abe biosynthesis, Glc-1P => CDP-Abe (M01030)
- UDP-yelosamine biosynthesis, UDP-GlcNAc => UDP-yelosamine (M01033)
- UDP-D-FucNAc biosynthesis, UDP-GlcNAc => UDP-D-FucNAc (M01032)
- UDP-GalNAcA biosynthesis, UDP-GlcNAc => UDP-GalNAcA (M01036)
- Ergothioneine anaerobic biosynthesis, histidine => ergothioneine (M01063)
- PreQ1 biosynthesis, GTP => 7-Aminomethyl-7-deazaguanine (M00988)
- UDP-Xyl/L-Ara biosynthesis, UDP-Glc => UDP-Xyl => UDP-L-Ala (M00997)
- Spirilloxanthin biosynthesis, bacteria, lycopene => spirilloxanthin (M01039)
- Lutein biosynthesis, plants, lycopene => lutein (M01040)
- Ferricrocin biosynthesis, ornithine => ferricrocin (M01070)
- Fusarinine C biosynthesis, ornithine => fusarinine C (M01071)
- Dimethylsulfoniopropionate (DMSP) degradation, demethylation pathway, DMSP => methanethiol (M00990)
- Dimethylsulfoniopropionate (DMSP) degradation, cleavage pathway, DMSP => propionyl-CoA (M00993)
- CDP-Asc biosynthesis, Glc-1P => CDP-Asc (M01031)
- Alcaligin biosynthesis, putrescine => alcaligin (M01056)
- Rhizoferrin biosynthesis, ornithine + citrate => rhizoferrin (M01057)
- Achromobactin biosynthesis, serine + citrate => achromobactin (M01058)
- Guanitoxin biosynthesis, arginine => guanitoxin (M01067)
- Mescaline biosynthesis, tyrosine => mescaline (M01072)
- Ajmaline biosynthesis, geissoschizine => ajmaline (M00979)
- UDP-GlcA/GalA biosynthesis, UDP-Glc => UDP-GlcA => UDP-GalA (M00999)
- GDP-L-Col biosynthesis, GDP-Man => GDP-L-Col (M01017)
- Sulfoquinovosyldiacylglycerol (SQDG) biosynthesis, glucose-1P => SQDG (M01048)
- Sulfoquinovose degradation, sulfoglycolytic Embden-Meyerhof pathway, beta-sulfoquinovose => (S)-DHPS (M01049)
- Sulfoquinovose degradation, sulfoglycolytic Entner-Doudoroff pathway, sulfoquinovose => (S)-3-sulfolactate (M01050)
- Sulfoquinovose degradation, sulfoquinovose => glucose (M01051)
- Ergothioneine biosynthesis, bacteria, histidine => ergothioneine (M01062)
- GDP-D-Rha4NFormyl biosynthesis, GDP-Man => GDP-D-Rha4N => GDP-D-Rha4NFormyl (M01034)
- UDP-ManNAc3NAcA biosynthesis, UDP-GlcNAc => UDP-ManNAc3NAcA (M01035)
- GPI-anchor remodeling (M00983)
- Ornithine-ammonia cycle (M00978)
- Galactofuranan biosynthesis, decaprenyl phosphate + UDP-GlcNAc (+ dTDP-Rha/UDP-Galf) => GL-5 (M00888)
- Dimethylsulfoniopropionate (DMSP) degradation, cleavage pathway, DMSP => acetyl-CoA (M00991)
- GDP-D-Rha4N biosynthesis, Fru-6P => GDP-D-Rha4N (M01006)
- CMP-Pse5Ac7Ac biosynthesis, UDP-GlcNAc => CMP-Pse5Ac7Ac (M01007)
- UDP-QuiNAc biosynthesis, UDP-GlcNAc => UDP-QuiNAc (M01009)
- UDP-BacNAc4NAc biosynthesis, UDP-GlcNAc => UDP-BacNAc4NAc (M01010)
- UDP-ManNAcA biosynthesis, UDP-GlcNAc => UDP-ManNAcA (M01014)
- Petrobactin biosynthesis, spermidine => petrobactin (M01060)
- Dimethylsulfoniopropionate (DMSP) degradation, cleavage pathway, DMSP => acrylate => acetyl-CoA (M00992)
- CMP-8eLeg5Ac7Ac biosynthesis, UDP-GlcNAc => CMP-8eLeg5Ac7Ac (M01008)
- CMP-Leg5Ac7Ac biosynthesis, UDP-BacNAc4NAc => CMP-Leg5Ac7Ac (M01011)
- CMP-Leg5Ac7Ala biosynthesis, UDP-GlcNAc => CMP-Leg5Ac7Ala (M01012)
- Molting hormone biosynthesis, insects, 2,22,25-trideoxyecdysone => ecdysone => 20-hydroxyecdysone (M01013)
- UDP-L-Rha biosynthesis, UDP-Glc => UDP-L-Rha (M01021)
- dTDP-6-deoxy-L-Tal biosynthesis, Glc-1P => dTDP-6-deoxy-L-Tal (M01022)
- Astaxanthin biosynthesis, beta-carotene => astaxanthin (M01044)
- Mycolic acid biosynthesis, meromycolic acid + alpha-carboxyacyl-CoA + trehalose => TMM => TDM/mAGP/GMM (M00887)
- UDP-GlcA biosynthesis, myo-inositol => GlcA => UDP-GlcA (M00994)
- UDP-MurNAc biosynthesis, anhMurNAc => UDP-MurNAc (M00996)
- UDP-GalNAc biosynthesis, Fru-6P => UDP-GalNAc (M01002)
- UDP-Galf biosynthesis, UDP-Glc => UDP-Galf (M01004)
- GDP-D-Rha4NAc biosynthesis, GDP-Man => GDP-D-Rha4N => GDP-D-Rha4NAc (M01020)
- dTDP-Qui3NAc biosynthesis, Glc-1P => dTDP-Qui3NAc (M01024)
- dTDP-D-Fucf biosynthesis, Glc-1P => dTDP-D-Fucf (M01027)
- Staphyloxanthin biosynthesis, bacteria, farnesyl-PP => staphyloxanthin (M01038)
- Xanthophyll cycle (M01046)
- Sulfoquinovose degradation, beta-sulfoquinovose => isethionate (M01052)
- UDP-GlcNAc biosynthesis, GlcNAc => UDP-GlcNAc (M01003)
- GDP-Man biosynthesis, Man => GDP-Man (M01015)
- Sulfide oxidation, sulfide => sulfur (M00985)
- Assimilatory sulfate reduction, plants, sulfate => H2S (M00987)
- dTDP-D-Fuc4NAc biosynthesis, Glc-1P => dTDP-D-Fuc4NAc (M01025)
- Zeaxanthin biosynthesis, lycopene => beta-carotene => zeaxanthin (M01045)
- Juvenile hormone biosynthesis, insects, farnesyl-PP => juvenile hormone III (M01047)
- GDP-L-Fuc biosynthesis, L-Fuc => GDP-L-Fuc (M01001)
- Strychnine biosynthesis, geissoschizine => strychnine (M00980)
- Meromycolic acid biosynthesis, initiation and elongation FAS II (KasA) (M00885)
- Methylcitrate cycle (M00982)
- GDP-Man biosynthesis, Fru-6P => GDP-Man (M01000)
- GDP-D-Rha biosynthesis, GDP-Man => GDP-D-Rha (M01018)
- GDP-6-deoxy-Tal biosynthesis, GDP-Man => GDP-6-deoxy-Tal (M01019)
- Neurosporaxanthin biosynthesis, fungi, lycopene => neurosporaxanthin (M01042)
- Okenone biosynthesis, bacteria, lycopene => okenone (M01043)
- Aetokthonotoxin biosynthesis, tryptophan => aetokthonotoxin (M01073)
- Meromycolic acid biosynthesis, initiation and elongation FAS II (KasA and KasB) (M00886)
- C19-Steroid hormone biosynthesis, pregnenolone => testosterone => dihydrotestosterone (M00976)
- Sulfur reduction, sulfur => sulfide (M00986)
- UDP-XylNAc biosynthesis, UDP-GlcNAc => UDP-XylNAc (M01005)
- dTDP-Qui4NAc biosynthesis, Glc-1P => dTDP-Qui4NAc (M01026)

Related pathways
- Glycolysis / Gluconeogenesis (map00010)
- Citrate cycle (TCA cycle) (map00020)
- Pentose phosphate pathway (map00030)
- Pentose and glucuronate interconversions (map00040)
- Fructose and mannose metabolism (map00051)
- Galactose metabolism (map00052)
- Ascorbate and aldarate metabolism (map00053)
- Fatty acid biosynthesis (map00061)
- Fatty acid elongation (map00062)
- Fatty acid degradation (map00071)
- Cutin, suberine and wax biosynthesis (map00073)
- Mycolic acid biosynthesis (map00074)
- Steroid biosynthesis (map00100)
- Primary bile acid biosynthesis (map00120)
- Secondary bile acid biosynthesis (map00121)
- Ubiquinone and other terpenoid-quinone biosynthesis (map00130)
- Steroid hormone biosynthesis (map00140)
- Oxidative phosphorylation (map00190)
- Photosynthesis (map00195)
- Photosynthesis - antenna proteins (map00196)
- Arginine biosynthesis (map00220)
- Purine metabolism (map00230)
- Caffeine metabolism (map00232)
- Pyrimidine metabolism (map00240)
- Alanine, aspartate and glutamate metabolism (map00250)
- Tetracycline biosynthesis (map00253)
- Aflatoxin biosynthesis (map00254)
- Glycine, serine and threonine metabolism (map00260)
- Monobactam biosynthesis (map00261)
- Cysteine and methionine metabolism (map00270)
- Valine, leucine and isoleucine degradation (map00280)
- Valine, leucine and isoleucine biosynthesis (map00290)
- Lysine biosynthesis (map00300)
- Lysine degradation (map00310)
- Penicillin and cephalosporin biosynthesis (map00311)
- Arginine and proline metabolism (map00330)
- Clavulanic acid biosynthesis (map00331)
- Carbapenem biosynthesis (map00332)
- Prodigiosin biosynthesis (map00333)
- Histidine metabolism (map00340)
- Tyrosine metabolism (map00350)
- Phenylalanine metabolism (map00360)
- Chlorocyclohexane and chlorobenzene degradation (map00361)
- Benzoate degradation (map00362)
- Bisphenol degradation (map00363)
- Fluorobenzoate degradation (map00364)
- Furfural degradation (map00365)
- Tryptophan metabolism (map00380)
- Phenylalanine, tyrosine and tryptophan biosynthesis (map00400)
- Novobiocin biosynthesis (map00401)
- Benzoxazinoid biosynthesis (map00402)
- Indole diterpene alkaloid biosynthesis (map00403)
- Staurosporine biosynthesis (map00404)
- Phenazine biosynthesis (map00405)
- beta-Alanine metabolism (map00410)
- Taurine and hypotaurine metabolism (map00430)
- Phosphonate and phosphinate metabolism (map00440)
- Selenocompound metabolism (map00450)
- Cyanoamino acid metabolism (map00460)
- D-Amino acid metabolism (map00470)
- Glutathione metabolism (map00480)
- Starch and sucrose metabolism (map00500)
- N-Glycan biosynthesis (map00510)
- Other glycan degradation (map00511)
- Mucin type O-glycan biosynthesis (map00512)
- Various types of N-glycan biosynthesis (map00513)
- Other types of O-glycan biosynthesis (map00514)
- Mannose type O-glycan biosynthesis (map00515)
- Amino sugar and nucleotide sugar metabolism (map00520)
- Streptomycin biosynthesis (map00521)
- Biosynthesis of 12-, 14- and 16-membered macrolides (map00522)
- Polyketide sugar unit biosynthesis (map00523)
- Neomycin, kanamycin and gentamicin biosynthesis (map00524)
- Acarbose and validamycin biosynthesis (map00525)
- Glycosaminoglycan degradation (map00531)
- Glycosaminoglycan biosynthesis - chondroitin sulfate / dermatan sulfate (map00532)
- Glycosaminoglycan biosynthesis - keratan sulfate (map00533)
- Glycosaminoglycan biosynthesis - heparan sulfate / heparin (map00534)
- Lipopolysaccharide biosynthesis (map00540)
- Biosynthesis of various nucleotide sugars (map00541)
- O-Antigen repeat unit biosynthesis (map00542)
- Exopolysaccharide biosynthesis (map00543)
- Peptidoglycan biosynthesis (map00550)
- Teichoic acid biosynthesis (map00552)
- Glycerolipid metabolism (map00561)
- Inositol phosphate metabolism (map00562)
- Glycosylphosphatidylinositol (GPI)-anchor biosynthesis (map00563)
- Glycerophospholipid metabolism (map00564)
- Ether lipid metabolism (map00565)
- Sulfoquinovose metabolism (map00566)
- Lipoarabinomannan (LAM) biosynthesis (map00571)
- Arabinogalactan biosynthesis - Mycobacterium (map00572)
- Arachidonic acid metabolism (map00590)
- Linoleic acid metabolism (map00591)
- alpha-Linolenic acid metabolism (map00592)
- Sphingolipid metabolism (map00600)
- Glycosphingolipid biosynthesis - lacto and neolacto series (map00601)
- Glycosphingolipid biosynthesis - globo and isoglobo series (map00603)
- Glycosphingolipid biosynthesis - ganglio series (map00604)
- Pyruvate metabolism (map00620)
- Dioxin degradation (map00621)
- Xylene degradation (map00622)
- Toluene degradation (map00623)
- Polycyclic aromatic hydrocarbon degradation (map00624)
- Chloroalkane and chloroalkene degradation (map00625)
- Naphthalene degradation (map00626)
- Aminobenzoate degradation (map00627)
- Glyoxylate and dicarboxylate metabolism (map00630)
- Nitrotoluene degradation (map00633)
- Propanoate metabolism (map00640)
- Ethylbenzene degradation (map00642)
- Styrene degradation (map00643)
- Butanoate metabolism (map00650)
- C5-Branched dibasic acid metabolism (map00660)
- One carbon pool by folate (map00670)
- Methane metabolism (map00680)
- Carbon fixation by Calvin cycle (map00710)
- Other carbon fixation pathways (map00720)
- Thiamine metabolism (map00730)
- Riboflavin metabolism (map00740)
- Vitamin B6 metabolism (map00750)
- Nicotinate and nicotinamide metabolism (map00760)
- Pantothenate and CoA biosynthesis (map00770)
- Biotin metabolism (map00780)
- Lipoic acid metabolism (map00785)
- Folate biosynthesis (map00790)
- Atrazine degradation (map00791)
- Retinol metabolism (map00830)
- Porphyrin metabolism (map00860)
- Terpenoid backbone biosynthesis (map00900)
- Indole alkaloid biosynthesis (map00901)
- Monoterpenoid biosynthesis (map00902)
- Limonene degradation (map00903)
- Diterpenoid biosynthesis (map00904)
- Brassinosteroid biosynthesis (map00905)
- Carotenoid biosynthesis (map00906)
- Pinene, camphor and geraniol degradation (map00907)
- Zeatin biosynthesis (map00908)
- Sesquiterpenoid and triterpenoid biosynthesis (map00909)
- Nitrogen metabolism (map00910)
- Sulfur metabolism (map00920)
- Caprolactam degradation (map00930)
- Phenylpropanoid biosynthesis (map00940)
- Flavonoid biosynthesis (map00941)
- Anthocyanin biosynthesis (map00942)
- Isoflavonoid biosynthesis (map00943)
- Flavone and flavonol biosynthesis (map00944)
- Degradation of flavonoids (map00946)
- Isoquinoline alkaloid biosynthesis (map00950)
- Tropane, piperidine and pyridine alkaloid biosynthesis (map00960)
- Betalain biosynthesis (map00965)
- Glucosinolate biosynthesis (map00966)
- Biosynthesis of various siderophores (map00975)
- Metabolism of xenobiotics by cytochrome P450 (map00980)
- Insect hormone biosynthesis (map00981)
- Drug metabolism - cytochrome P450 (map00982)
- Drug metabolism - other enzymes (map00983)
- Steroid degradation (map00984)
- Biosynthesis of various alkaloids (map00996)
- Biosynthesis of various other secondary metabolites (map00997)
- Biosynthesis of various antibiotics (map00998)
- Biosynthesis of various plant secondary metabolites (map00999)
- Biosynthesis of unsaturated fatty acids (map01040)
- Biosynthesis of ansamycins (map01051)
- Biosynthesis of siderophore group nonribosomal peptides (map01053)
- Biosynthesis of vancomycin group antibiotics (map01055)
- Biosynthesis of type II polyketide backbone (map01056)
- Biosynthesis of type II polyketide products (map01057)
- Biosynthesis of enediyne antibiotics (map01059)
